GJB5 (Homo sapiens): relations recorded in Comparative Toxicogenomics Database

GJB5 is affected by benzo[a]pyrene [PMID 27901495]; cisplatin [PMID 27392435]; paracetamol [PMID 29067470]; propanal [PMID 26079696]; sodium arsenite [PMID 25879800]; valproic acid [PMID 29154799].